L10_leader regulon
Bacillus pumilus SAFR-032, RegPrecise 3

Biological process: Ribosome biogenesis
Regulator family: RF00557
Regulog: L10_leader - Bacillales
Regulator type: RNA regulatory element
Size: 2 genes in 1 operons
Method: comparative genomics reconstruction; positions are relative to the first gene's start codon

Regulated operons:
- rplJ-rplL. Element: GAATATGTCCATTTA... at -209 (score 76.1). Genes: rplJ (BPUM_0089): 50S ribosomal protein L10; rplL (BPUM_0090): LSU ribosomal protein L7/L12 (P1/P2).
